Epithienamycin E
KEGG compound C11755
Also called: MM13902

Properties
  Formula: C13H16N2O8S2
  Exact mass: 392.0348
  Mol weight: 392.41

Reactions
  Epithienamycin F + 2-Oxoglutarate + Oxygen <=> Epithienamycin E + Succinate + CO2 + H2O (R10741, EC 1.14.20.-)
  Epithienamycin E + 2-Oxoglutarate + Oxygen <=> MM 4550 + Succinate + CO2 (R10742, EC 1.14.20.-)

Pathways
  Carbapenem biosynthesis (map00332)
  Biosynthesis of secondary metabolites (map01110)

Cross-references
  CAS: 79057-46-8
  PubChem: 13919
  ChEBI: 91030
  KNApSAcK: C00018092
  NIKKAJI: J23.015D
